Trigger enzyme

Organism: Bacillus subtilis 168
Source: SubtiWiki functional category

Parent categories: Information processing > Regulation of gene expression

Sub-categories: Trigger enzymes of the PTS that control the activity of PRD-containing transcription factors; Trigger enzymes that control gene expression by protein-protein interaction with transcription factors; Trigger enzymes that act directly as transcription factors by binding DNA; Trigger enzyme that acts by binding of a specific RNA element; Trigger enzymes that control transcription in a yet unknown way

Genes and their functions:
- bglP (BSU_39270): beta-glucoside uptake and phosphorylation, control of licT activity
   product: beta-glucoside permease of the phosphotransferase system
   EC: 2.7.1.69
   localization: cell membrane [PMID 23475962]
- levE (BSU_27060): fructose uptake and phosphorylation, control of levR activity
   product: fructose-specific PTS, EII component
   EC: 2.7.1.69
   reaction: D-fructose + Nπ-phospho-L-histidyl-[protein] => D-fructose 1-phosphate + L-histidyl-[protein] (according to UniProt)
   localization: cytoplasm [PMID 2117666]
- licB (BSU_38590): lichenan uptake and phosphorylation, control of LicR activity
   product: lichenan-specific PTS, EIIB component
   EC: 2.7.1.69
   modification: phosphorylation on Ser-37 [PMID 17218307]
   localization: cytoplasm (according to Swiss-Prot)
- manP (BSU_12010): mannose uptake and phosphorylation, control of manR activity
   product: mannose-specific PTS, EIIBCA
   reaction: transport  and concomitant phosphorylation of mannose; D-mannose + Nπ-phospho-L-histidyl-[protein] => D-mannose 6-phosphate + L-histidyl-[protein] (according to UniProt)
   modification: phosphorylation on Ser-365 [PMID 17218307]
   localization: cell membrane (according to UniProt)
- mtlA (BSU_03981): mannitol uptake and phosphorylation, control of mtlR activity
   product: mannitol-specific PTS, EIICB
   EC: 2.7.1.69
   reaction: D-mannitol + Nπ-phospho-L-histidyl-[protein] => D-mannitol 1-phosphate + L-histidyl-[protein] (according to UniProt)
   modification: phosphorylation on Ser-559 [PMID 17218307]
   localization: cell membrane (according to UniProt)
- ptsG (BSU_13890): glucose transport and phosphorylation, control of glcT activity
   product: glucose permease, trigger enzyme
   EC: 2.7.1.69
   reaction: transport and phosphorylation of glucose, receives a phosphate from HPr]] at the IIA domain (His-620), the phosphate group is then transferred to the IIB domain (Cys-461) an finally to the incoming glucose. In the absence of glucose, PtsG phosphorylates and thereby inactivates the transcriptional antiterminator glcT.; D-glucose + Nπ-phospho-L-histidyl-[protein] => D-glucose-6-P + L-histidyl-[protein] (according to UniProt)
   modification: transient  phosphorylation (HPr]]-dependent) on His-620, then internal phosphotransfer from His-620 to Cys-461
   localization: membrane protein [PMID 18763711]
- sacP (BSU_38050): sucrose uptake and phosphorylation, control of sacT activity
   product: sucrose-specific PTS permease, EIIBC component
   EC: 2.7.1.69
   localization: cell membrane (according to UniProt)
- sacX (BSU_38410): sucrose uptake and phosphorylation, control of sacY activity
   product: sucrose-specific PTS permease, EIIBC component
   EC: 2.7.1.69
   localization: cell membrane (according to UniProt)
- cysK (BSU_00730): biosynthesis of cysteine, control of cymR activity
   product: cysteine synthase
   EC: 2.5.1.47
   reaction: O(3)-acetyl-L-serine + H2S => L-cysteine + acetate (according to UniProt)
   cofactors: PLP (according to Swiss-Prot)
   localization: cytoplasm (according to UniProt)
- glnA (BSU_17460): glutamine biosynthesis, control of tnrA and glnR activity
   product: glutamine synthetase, trigger enzyme
   EC: 6.3.1.2
   reaction: ATP + L-glutamate + NH4+ => ADP + H+ + L-glutamine + phosphate (according to UniProt)
   cofactors: Mg2+
   effectors: feedback inhibition by glutamine, glutamine binds the entrance site for glutamate; activity is inhibited upon interaction with tnrA [PMID 23535029]
   kinetics: K(M) for: Glu: 27 mM, ATP: 2.4 mM, ammonium: 0.18 mM; v(max): 3.7 mol/min/mg
   modification: phosphorylated on ser/ thr/ tyr [PMID 16493705]; in vitro phosphorylated by prkC on Thr-26, Thr-147, Ser-207, and Thr-286 [PMID 20389117]
   localization: cytoplasm (according to Swiss-Prot)
- gudB (BSU_22960): glutamate utilization, control of gltC activity
   product: glutamate dehydrogenase, trigger enzyme
   EC: 1.4.1.2
   reaction: H2O + L-glutamate + NAD+ => 2-oxoglutarate + H+ + NADH + NH4+ (according to UniProt)
   cofactors: NAD+/NADH + H+
   effectors: gudB activity is inhibited by binding of gltA-gltB at low glutamate concentrations to prevent a futile cycle of glutamate synthesis and degradation [PMID 34931064]
   modification: phosphorylated on Arg-56, Arg-83, and Arg-421 and/or Arg-423 [PMID 22517742]
- rocG (BSU_37790): arginine utilization, controls the activity of gltC
   product: glutamate dehydrogenase
   EC: 1.4.1.2
   reaction: H2O + L-glutamate + NAD+ => 2-oxoglutarate + H+ + NADH + NH4+ (according to UniProt); controls the activity of the gltC transcription activator [PMID 17608797]
   cofactors: NAD+/NADH + H+
   kinetics: KM [glutamate] = 2.9 mM, KM [ammonium] = 18 mM [PMID 20630473]
- adaA (BSU_01810): adaptive response to alkylative DNA damage
   product: trigger enzyme
   reaction: methylphosphotriester deoxyribonucleoside in DNA + L-cysteinyl-[protein] => deoxyribonucleotide in DNA + H+ + S-methyl-L-cysteinyl-[protein] (according to UniProt)
- birA (BSU_22440): regulation of biotin synthesis, addition of biotin to proteins
   product: trigger enzyme
   EC: 6.3.4.15
   reaction: transcriptional repressor of the bioW-bioA-bioF-bioD-bioB-bioI-ytbQ operon [PMID 8763940, 8892842] '; ATP + biotin + L-lysyl-[protein] => AMP + diphosphate + H+ + N6-biotinyl-L-lysyl-[protein] (according to UniProt)
   effectors: biotinoyl-5'-AMP acts as co-repressor for DNA binding [PMID 28466579]
   localization: cytoplasm (according to Swiss-Prot)
   essential: yes
- citB (BSU_18000): TCA cycle
   product: aconitase, trigger enzyme
   EC: 4.2.1.3
   reaction: citrate => isocitrate (according to UniProt); 3-hydroxybutane-1,2,3-tricarboxylate => 2-methyl-cis-aconitate + H2O (according to UniProt); Binding to iron responsive elements (IRE RNA) in the absence of the FeS cluster [PMID 23354745, 10468622]; 2-methylaconitate => 2-methyl-isocitrate in the methylcitric acid cycle [PMID 28956599]
   cofactors: FeS cluster [PMID 29292548]
- ribR (BSU_29300): utilization of S-methyl-cysteine, regulation of rib operon expression
   product: riboflavin kinase with preference for dihydroriboflavin
   reaction: synthesis of FMNH2 [PMID 26494285]; binds the FMN riboswitch [PMID 26494285]; prevents transcription termination of the ribD-ribE-ribA-ribH-ribT operon even in the presence of FMN or FMNH2 [PMID 26494285]; prevents sequestration of the ribosome binding site of the ribU mRNA even in the presence of FMN or FMNH2 [PMID 26494285]; ATP + riboflavin => ADP + FMN + H+ (according to UniProt)
- lipA (BSU_32330): synthesis of lipoic acid
   product: lipoyl synthase,trigger enzyme
   EC: 2.8.1.8
   reaction: [[Fe-S] cluster scaffold protein carrying a second [4Fe-4S]2+ cluster] + 4 H+ + N6-octanoyl-L-lysyl-[protein] + 2 oxidized [2Fe-2S]-[ferredoxin] + 2 S-adenosyl-L-methionine => (R)-N6-dihydrolipoyl-L-lysyl-[protein] + 2 5'-deoxyadenosine + [[Fe-S] cluster scaffold protein] + 4 Fe3+ + 2 hydrogen sulfide + 2 L-methionine + 2 reduced [2Fe-2S]-[ferredoxin] (according to UniProt); required for comEA transcription  [PMID 19028902]
   cofactors: Fe-S cluster [PMID 29292548]
